Organism: Mus musculus
Source: TRRUST v2
Content: regulatory links found by sentence-based text mining and checked by hand

Activated targets (1):
- Pth (parathyroid hormone): PMID 21713993

Targets, direction not stated (4):
- Nrf1 (nuclear respiratory factor 1): PMID 11025215
- Hoxa3 (homeobox A3): PMID 9895323
- Cd5l (CD5 antigen-like): PMID 16127159
- Mmp12 (matrix metallopeptidase 12): PMID 16127159

Transcription factor: Mafb (MAF bZIP transcription factor B)
